Automatic matches of the figure's words to Homo sapiens gene names (unchecked): PTEN, MTOR, PDK1, LDHA

Caption: With the stimulation of external factors such as growth factor, cytokines and hormone, PI3K/Akt/mTOR signaling pathway is activated, which can promote HIF-1α transcription activity, increase the transcription of glycolytic genes, up-regulate the levels of PDK1 and LDHA, and then increase glycolysis while inhibit OXPHOS.
Paper: Molecular mechanisms underlying the role of hypoxia-inducible factor-1 α in metabolic reprogramming in renal fibrosis. Xuejiao Wei, et al. Front Endocrinol (Lausanne). 2022;13:927329. PMC9357883, F3
Pathway figure: Molecular mechanisms underlying the role of hypoxia-inducible factor-1 A in metabolic reprogramming in renal fibrosis
